FZD2 (Homo sapiens): relations recorded in NCI Pathway Interaction Database
Pathway Commons derived these pairs by rule from the database's reactions. Any PMIDs belong to those reactions, and may not test the pair.

FZD2 catalyses a step that precedes the step catalysed by SLC24A1 [PMID 1313429, 1708307, 3919143, 7683662, 7750573, 8125934 and 34 more]; SLC24A2 [PMID 1313429, 1708307, 3919143, 7683662, 7750573, 8125934 and 34 more].